MNXR144019: reaction in the MetaNetX namespace

Reaction: D-glucose (MNXM1364061) + biochanin A (MNXM1728) = biochanin A 7-O-beta-D-glucoside (MNXM1371469) + H2O (WATER)
Mass and charge balanced.
Compounds:
- D-glucose (MNXM1364061; chebi:4167), C6H12O6, charge 0, SMILES OC[C@H]1OC(O)[C@H](O)[C@@H](O)[C@@H]1O
- biochanin A (MNXM1728; chebi:58194), C16H11O5, charge -1, SMILES COC1=CC=C(C2=COC3=C(C2=O)C(O)=CC([O-])=C3)C=C1
- biochanin A 7-O-beta-D-glucoside (MNXM1371469; chebi:77804), C22H21O10, charge -1, SMILES COC1=CC=C(C2=COC3=CC(O[C@@H]4O[C@H](CO)[C@@H](O)[C@H](O)[C@H]4O)=CC([O-])=C3C2=O)C=C1
- H2O (WATER; mnx:WATER), H2O, charge 0, SMILES [H]O[H]

The same reaction in each source database:
- MetaCyc RXN-4705: biochanin A-7-O-glucoside + H2O => biochanin-A + D-glucopyranose + H+
- ModelSEED rxn47715: H2O + Biochanin A-beta-D-glucoside = D-Glucose + H+ + Biochanin A
